Reaction: H2O + 2-Phenylacetamide <-> NH3 + Phenylacetic acid (SABIO-RK)
Pathways: Metabolic pathways; Microbial metabolism in diverse environments; Phenylalanine metabolism; Styrene degradation
KEGG Reaction: R02540
MetaNetX Reaction: MNXR152978
MetaCyc Reaction: RXN-12492

Escherichia coli: penicillin amidase (EC 3.5.1.11), pac (P06875). Source: Characterization of the beta-lactam binding site of penicillin acylase of Escherichia coli by structural and site-directed mutagenesis studies (PMID 11239085).
  H2O + 2-Phenylacetamide => NH3 + Phenylacetic acid; recombinant; pH 7, 30 °C; kcat 50 s^-1, Km(2-Phenylacetamide) 0.00016 M, kcat/Km(2-Phenylacetamide) 3.1e+05 M^-1 s^-1
  H2O + 2-Phenylacetamide => Phenylacetic acid + NH3
  2-Phenylacetamide + H2O => NH3 + Phenylacetic acid
  H2O + 2-Phenylacetamide => NH3 + Phenylacetic acid
Escherichia coli: penicillin amidase (EC 3.5.1.11), pac (P06875). Source: The role of hydrophobic active-site residues in substrate specificity and acyl transfer activity of penicillin acylase (PMID 11985586).
  H2O + 2-Phenylacetamide => Phenylacetic acid + NH3; recombinant; pH 7, 30 °C; Km(2-Phenylacetamide) 0.0002 M, kcat 50 s^-1, kcat/Km(2-Phenylacetamide) 2.5e+05 M^-1 s^-1
  2-Phenylacetamide + H2O => NH3 + Phenylacetic acid